A human gene variant entry

[Variations]
- mutation S249C; ClinVar: 16339; dbSNP: rs121913483; COSM: 715
- mutation G372C; ClinVar: 16359; dbSNP: rs121913479
- mutation R248C; ClinVar: 16332; dbSNP: rs12193482; COSM: 714
- mutation S371C; ClinVar: 16333; dbSNP: rs121913484
- mutation Y373C; ClinVar: 16342; dbSNP: rs121913485; COSM: 718
- mutation K650Q; ClinVar: 16348; dbSNP: rs78311289; COSM: 726

[Networks]
- ERK signaling (cancer) (nt06210)
- Bladder cancer (nt06265)
- MAPK signaling (nt06526)

[Diseases]
- Bladder cancer (H00022)

The variant described above: FGFR3 mutation
KEGG variant 2261v1, Homo sapiens
Type: Gain of function
Gene: FGFR3  fibroblast growth factor receptor 3 isoform 1 precursor

[References]
- Dodurga Y et al. Incidence of fibroblast growth factor receptor 3 gene (FGFR3) A248C, S249C, G372C, and T375C mutations in bladder cancer. Genet Mol Res 10:86-95 (2011) doi:10.4238/vol10-1gmr923
- Jebar AH et al. FGFR3 and Ras gene mutations are mutually exclusive genetic events in urothelial cell carcinoma. Oncogene 24:5218-25 (2005) doi:10.1038/sj.onc.1208705
